EC 3.2.1.147: thioglucosidase

Other names: myrosinase; sinigrase; sinigrinase
Class: Hydrolases (EC 3.-.-.-) > Glycosylases (EC 3.2.-.-) > Glycosidases, i.e. enzymes hydrolyzing O- and S-glycosyl compounds (EC 3.2.1.-)
Reaction catalysed:
- a thioglucoside + H2O = a sugar + a thiol
Comments:
- Has a wide specificity for thioglycosides.
- Formerly EC 3.2.3.1.
Cofactors recorded on its proteins: L-ascorbate (1)

Swiss-Prot proteins (13 in 4 organisms):
- Arabidopsis thaliana (Mouse-ear cress): TGG4 (Q8GRX1), TGG5 (Q3ECS3), TGG6 (Q9C8K1), TGG2 (Q9C5C2), TGG1 (P37702), TGG3 (Q3E8E5)
- Brassica napus (Rape): Q00326
- Brevicoryne brassicae (Mealy cabbage aphid): Q95X01, P83179
- Sinapis alba (White mustard) (Brassica hirta): P29737, P29738, P29092, P29736
